An enzyme

[Reaction]
2 S-adenosyl-L-methionine + N-acetyldemethylphosphinothricin + reduced acceptor = S-adenosyl-L-homocysteine + 5'-deoxyadenosine + L-methionine + N-acetylphosphinothricin + oxidized acceptor

[Reactions in KEGG]
S-Adenosyl-L-methionine + Cob(I)alamin <=> S-Adenosyl-L-homocysteine + Methylcobalamin (R13182)
Vitamin B12 + Reduced acceptor <=> Cob(I)alamin + Acceptor (R13183)
N-Acetyldemethylphosphinothricin + Methylcobalamin + S-Adenosyl-L-methionine + H+ + e- <=> N-Acetylphosphinothricin + Cob(II)alamin + 5'-Deoxyadenosine + L-Methionine (R08873)
N-Acetyldemethylphosphinothricin tripeptide + Methylcobalamin + S-Adenosyl-L-methionine + H+ + e- <=> N-Acetylbialaphos + Cob(II)alamin + 5'-Deoxyadenosine + L-Methionine (R08875)
2 S-Adenosyl-L-methionine + N-Acetyldemethylphosphinothricin tripeptide + Reduced acceptor <=> S-Adenosyl-L-homocysteine + 5'-Deoxyadenosine + L-Methionine + N-Acetylbialaphos + Acceptor (R13413)
2 S-Adenosyl-L-methionine + N-Acetyldemethylphosphinothricin + Reduced acceptor <=> S-Adenosyl-L-homocysteine + 5'-Deoxyadenosine + L-Methionine + N-Acetylphosphinothricin + Acceptor (R13411)
Methylcobalamin + N-Acetyldemethylphosphinothricin + S-Adenosyl-L-methionine <=> Vitamin B12 + N-Acetylphosphinothricin + 5'-Deoxyadenosine + L-Methionine (R13412)

[Substrates]
S-adenosyl-L-methionine; N-acetyldemethylphosphinothricin; reduced acceptor

[Products]
S-adenosyl-L-homocysteine; 5'-deoxyadenosine; L-methionine; N-acetylphosphinothricin; oxidized acceptor

[Pathways]
Phosphonate and phosphinate metabolism (map00440)
Biosynthesis of secondary metabolites (map01110)

This enzyme is N-acetyldemethylphosphinothricin P-methyltransferase.
EC 2.1.1.326
Class: Transferases > Transferring one-carbon groups > Methyltransferases
Systematic name: S-adenosyl-L-methionine:N-acetyldemethylphosphinothricin P-methyltransferase
Also called: phpK (gene name); bcpD (gene name); P-methylase

[Comment]
The enzyme was originally characterized from bacteria that produce the tripeptides bialaphos and phosalacine, which inhibit plant and bacterial glutamine synthetases. It is a radical S-adenosyl-L-methionine (SAM) enzyme that contains a [4Fe-4S] center and a methylcob(III)alamin cofactor. According to the proposed mechanism, the reduced iron-sulfur center donates an electron to SAM, resulting in homolytic cleavage of the carbon-sulfur bond to form a 5'-deoxyadenosyl radical that abstracts the hydrogen atom from the P-H bond of the substrate, forming a phosphinate-centered radical. This radical reacts with methylcob(III)alamin to produce the methylated product and cob(II)alamin, which is reduced by an unknown donor to cob(I)alamin. A potential route for restoring the latter back to methylcob(III)alamin is a nucleophilic attack on a second SAM molecule. The enzyme acts in vivo on N-acetyldemethylphosphinothricin-L-alanyl-L-alanine or N-acetyl-demethylphosphinothricin-L-alanyl-L-leucine, the intermediates in the biosynthesis of bialaphos and phosalacine, respectively. This transformation produces the only example of a carbon-phosphorus-carbon linkage known to occur in nature.

[Orthologs]
P-methyltransferase (phpK, K12914)

[History]
EC 2.1.1.326 created 2016

[References]
Kamigiri K et al. Studies on the biosynthesis of bialaphos (SF-1293) 12. C-P bond formation mechanism of bialaphos: discovery of a P-methylation enzyme. J Antibiot (Tokyo) 45:781-7 (1992) PMID:1624380
Hidaka T et al. Sequence of a P-methyltransferase-encoding gene isolated from a bialaphos-producing Streptomyces hygroscopicus. Gene 158:149-50 (1995) PMID:7789803
Werner WJ et al. In vitro phosphinate methylation by PhpK from Kitasatospora phosalacinea. Biochemistry 50:8986-8 (2011) PMID:21950770
Allen KD and Wang SC. Spectroscopic characterization and mechanistic investigation of P-methyl transfer by a radical SAM enzyme from the marine bacterium Shewanella denitrificans OS217. Biochim Biophys Acta 1844:2135-44 (2014) PMID:25224746
Hu K et al. Investigation of enzymatic C-P bond formation using multiple quantum HCP nuclear  magnetic resonance spectroscopy. Magn Reson Chem 53:267-72 (2015) PMID:25594737
